Relations of Homo sapiens ZC3H4 in PhosphoSitePlus, through Pathway Commons

ZC3H4 has its phosphorylation controlled by SRC [PMID 18698806, 21712546, 21983960, 23186163].